Curated chemical-gene interactions, Comparative Toxicogenomics Database
Organism: Platichthys flesus

The compound results in increased expression of mRNA:
- DIABLO, GSR, GSTA, SOD1 (PMID 19945177)
- CYP1A (PMID 17686537)

The compound results in increased activity of protein:
- CYP1A, NQO1 (PMID 12088631)

The compound results in decreased activity of protein:
- G6PD (PMID 11856576)

Interactions in context:
- [the compound co-treated with Estradiol co-treated with Copper Sulfate] results in increased expression of CYP1A mRNA (PMID 19945177)
- Estradiol inhibits the reaction [the compound results in increased activity of CYP1A protein] (PMID 12088631)
- [the compound co-treated with Estradiol co-treated with Copper Sulfate] results in increased expression of DIABLO mRNA (PMID 19945177)
- [the compound co-treated with Estradiol co-treated with Copper Sulfate] results in increased expression of GSR mRNA (PMID 19945177)
- [the compound co-treated with Estradiol co-treated with Copper Sulfate] results in increased expression of GSTA mRNA (PMID 19945177)
- [the compound co-treated with Estradiol co-treated with Copper Sulfate] results in increased expression of SOD1 mRNA (PMID 19945177)

Compound: Benzo(a)pyrene (MeSH D001564)
